Diseases of mitochondrial beta oxidation

Organism: Homo sapiens
Source: Reactome R-HSA-9759774

Parent pathway: Diseases of metabolism
Contains the pathways:
- Diseases of propionyl-CoA catabolism

Of the array of known defects of mitochondrial lipid metabolism, one is annotated in Reactome, methylmalonic acidurioa due to deficiencies of the MMUT (Methylmalonyl-CoA mutase, mitochondrial) enzyme (Worgan et al. 2006)
Evidence (PubMed): 16281286

Participating genes (sub-pathways included) (2): MMAA, MMUT